# TAS2R41
Organism: Homo sapiens
Identifier: P59536
Protein name: Taste receptor type 2 member 41

Regulation collected from pathway and interaction resources:
1. E2F4 (Transcription factor E2F4) regulates transcription of TAS2R41 [HTRIdb; PMID 17531812]

Intercellular roles and location: receptor, transmembrane